Reaction: NADH (MNXM10) + octanoate (MNXM750) = octanal (MNXM2705) + NAD(+) (MNXM8)
Not balanced or not checked.

The same reaction in each source database:
- ModelSEED: NAD + 1-Octanal = NADH + octanoate

Names: R222-RXN; reac_603

Source identifiers: ModelSEED rxn30757
MetaNetX MNXR179392
